vernakalant
Homo sapiens, Comparative Toxicogenomics Database, MeSH C524581

Vernakalant binds to protein:
- KCNA5 (PMID 19713139)

Interactions in context:
- CYP2D6 protein results in increased metabolism of vernakalant (PMID 18927241)
- vernakalant binds to and results in decreased activity of KCNA5 protein (PMID 17872968)
